Reaction: H+ + NADPH + O2 + Marmesin <-> H2O + Acetone + Psoralen + NADP+ (SABIO-RK)

Ammi majus: psoralen synthas (EC 1.14.14.141), CYP71AJ1 (Q6QNI4). Source: Molecular cloning and functional characterization of psoralen synthase, the first committed monooxygenase of furanocoumarin biosynthesis (PMID 17068340).
  - O2 + NADPH + H+ + Marmesin => Acetone + NADP+ + Psoralen + H2O
  - Marmesin + O2 + H+ + NADPH => Psoralen + NADP+ + Acetone + H2O; inhibited by Columbianetin
  - H+ + Marmesin + NADPH + O2 => Acetone + Psoralen + NADP+ + H2O
  values for mutant N-terminal 37 residues replaced by corresponding 33-residue membrane anchor region of CYP73A1, pH 7.0, 27.0 °C: Km(Marmesin) 1.5e-06 M, kcat(Marmesin) 5.667 s^-1, kcat/Km(Marmesin) 3.767e+06 M^-1 s^-1
  values for mutant M120V, N-terminal 37 residues replaced by corresponding 33-residue membrane anchor region of CYP73A1, pH 7.0, 27.0 °C: Km(Marmesin) 2.3e-06 M
Apium graveolens: psoralen synthas (EC 1.14.14.141), CYP71AJ2 (C0SJS4). Source: Isolation and functional characterization of CYP71AJ4 encoding for the first P450 monooxygenase of angular furanocoumarin biosynthesis (PMID 19098286).
  - Marmesin + H+ + O2 + NADPH => Psoralen + NADP+ + H2O + Acetone; tissue leaf
Pastinaca sativa: psoralen synthas (EC 1.14.14.141), CYP71AJ3 (C0SJS2). Source: Isolation and functional characterization of CYP71AJ4 encoding for the first P450 monooxygenase of angular furanocoumarin biosynthesis (PMID 19098286).
  - O2 + H+ + NADPH + Marmesin => Psoralen + Acetone + NADP+ + H2O; tissue leaf